# Cd55b
Organism: Mus musculus
Protein name: Complement decay-accelerating factor transmembrane isoform

Receptors in cell-cell communication lists:
1. Adgre5 (Adhesion G protein-coupled receptor E5): listed by CellChatDB v2; ADGRE signalling; cell-cell contact; PMID 31462748